Pathway: protoheme biosynthesis
Organism: Dictyostelium discoideum (Social amoeba)

Class: Porphyrin-containing compound metabolism

Sub-pathway: protoheme from protoporphyrin-IX
Step 1 of 1: Ferrochelatase, mitochondrial, gene hemH, UniProt Q54IA8, EC 4.98.1.1
  heme b + 2 H(+) = protoporphyrin IX + Fe(2+) [RHEA:22584]
  Cofactors: [2Fe-2S] cluster
  Location: Mitochondrion inner membrane; Peripheral membrane protein; Matrix side
